Curated chemical-gene interactions, Comparative Toxicogenomics Database
Organism: Homo sapiens

Interactions in context:
- the compound inhibits the reaction [Sodium Selenite inhibits the reaction [TGFB1 protein results in increased expression of ACTA2 protein]] (PMID 16757516)
- the compound inhibits the reaction [SELENOP protein results in decreased susceptibility to tert-Butylhydroperoxide] (PMID 16632112)

Compound: dimethyl mercaptosuccinate (MeSH C060658)
